Reaction: 2 D-glucose (MNXM1364061) + (20S)-ginsenoside F2 (MNXM1371024) = (20S)-ginsenoside Rb1 (MNXM726318) + 2 H2O (WATER)
Mass and charge balanced.
Compounds:
- D-glucose (MNXM1364061; chebi:4167), C6H12O6, charge 0, SMILES OC[C@H]1OC(O)[C@H](O)[C@@H](O)[C@@H]1O
- (20S)-ginsenoside F2 (MNXM1371024; chebi:77145), C42H72O13, charge 0, SMILES CC(C)=CCC[C@](C)(O[C@@H]1O[C@H](CO)[C@@H](O)[C@H](O)[C@H]1O)[C@H]1CC[C@]2(C)[C@@H]1[C@H](O)C[C@@H]1[C@@]3(C)CC[C@H](O[C@@H]4O[C@H](CO)[C@@H](O)[C@H](O)[C@H]4O)C(C)(C)[C@@H]3CC[C@]12C
- (20S)-ginsenoside Rb1 (MNXM726318; chebi:67989), C54H92O23, charge 0, SMILES CC(C)=CCC[C@](C)(O[C@@H]1O[C@H](CO[C@@H]2O[C@H](CO)[C@@H](O)[C@H](O)[C@H]2O)[C@@H](O)[C@H](O)[C@H]1O)[C@H]1CC[C@]2(C)[C@@H]1[C@H](O)C[C@@H]1[C@@]3(C)CC[C@H](O[C@@H]4O[C@H](CO)[C@@H](O)[C@H](O)[C@H]4O[C@@H]4O[C@H](CO)[C@@H](O)[C@H](O)[C@H]4O)C(C)(C)[C@@H]3CC[C@]12C
- H2O (WATER; mnx:WATER), H2O, charge 0, SMILES [H]O[H]

The same reaction in each source database:
- MetaCyc: ginsenoside Rb1 + 2 H2O => ginsenoside F2 + 2 D-glucopyranose

Names: ginsenosidase type I
EC numbers: 3.2.1.193 (ginsenosidase type I)
Source identifiers: MetaCyc RXN-14587
MetaNetX MNXR196801
